# Perindopril and amlodipine
KEGG drug D11581
Also called: Prestalia (TN)

Properties
* Component: (Perindopril arginine | Perindopril | Perindopril erbumine), (Amlodipine besylate | Amlodipine | Amlodipine maleate)

Efficacy
* Antihypertensive

Diseases
* Hypertension

Class
* Cardiovascular agent
* DG01925  Renin-angiotensin system inhibitor
* DG03231  Antihypertensive

Classification
* Anatomical Therapeutic Chemical (ATC) classification > C CARDIOVASCULAR SYSTEM > C09 AGENTS ACTING ON THE RENIN-ANGIOTENSIN SYSTEM > C09B ACE INHIBITORS, COMBINATIONS > C09BB ACE inhibitors and calcium channel blockers > C09BB04 Perindopril and amlodipine
* USP drug classification > Cardiovascular Agents > Cardiovascular Agents, Combinations > Amlodipine Besylate/ Perindopril Arginine
* Drug groups > Cardiovascular agent > DG01925  Renin-angiotensin system inhibitor
* Drug groups > Cardiovascular agent > DG03231  Antihypertensive

Comment
* ATC code: C09BB04

Cross-references
* PubChem: 384585556
